L-fucose metabolism in Escherichia coli (strain SE11)

Class: Carbohydrate metabolism

Member: L-fucose mutarotase, gene fucU (ECSE_3064), UniProt B6I6K2, EC 5.1.3.29
  alpha-L-fucose = beta-L-fucose [RHEA:25580]
  Location: Cytoplasm
  Evidence for the pathway: by sequence model
